Organism: Mus musculus

Receptors in cell-cell communication lists:
1. Fzd7 (Frizzled-7): listed by Baccin 2020, Cain 2020, CellChatDB v2, CellTalkDB, ConnectomeDB2025, LIANA mouse consensus, NicheNet v1, OmniPath ligrecextra, Skelly 2018; ncWNT signalling; secreted signaling; KEGG: mmu04310; inferred from the human pair; stimulation; secreted ligand; curators' verdict: correct; PMID 31150636, 10862746
2. Fzd6 (Frizzled-6): listed by CellChatDB v2, ConnectomeDB2025, LIANA mouse consensus, NicheNet v1, OmniPath ligrecextra; ncWNT signalling; secreted signaling; KEGG: mmu04310; inferred from the human pair; predicted; stimulation; PMID 29717114, 16273260
3. Fzd10 (Frizzled-10): listed by CellChatDB v2, ConnectomeDB2025, LIANA mouse consensus, OmniPath ligrecextra; ncWNT signalling; secreted signaling; KEGG: mmu04310; inferred from the human pair; stimulation; PMID 29717114
4. Fzd2 (Frizzled-2): listed by CellChatDB v2, ConnectomeDB2025, LIANA mouse consensus, OmniPath ligrecextra; ncWNT signalling; secreted signaling; KEGG: mmu04310; inferred from the human pair; stimulation; PMID 29717114
5. Fzd3 (Frizzled-3): listed by CellChatDB v2, LIANA mouse consensus, NicheNet v1, OmniPath ligrecextra; ncWNT signalling; secreted signaling; KEGG: mmu04310; predicted; stimulation; PMID 15578921, 16273260
6. Fzd4 (Frizzled-4): listed by CellChatDB v2, LIANA mouse consensus, OmniPath ligrecextra, Yuzwa 2016; ncWNT signalling; secreted signaling; KEGG: mmu04310; stimulation
7. Fzd5 (Frizzled-5): listed by CellChatDB v2, ConnectomeDB2025, LIANA mouse consensus, OmniPath ligrecextra; ncWNT signalling; secreted signaling; KEGG: mmu04310; stimulation; PMID 34564708
8. Fzd8 (Frizzled-8): listed by CellChatDB v2, ConnectomeDB2025, LIANA mouse consensus, OmniPath ligrecextra; ncWNT signalling; secreted signaling; KEGG: mmu04310; inferred from the human pair; stimulation; PMID 29717114
9. Musk (Muscle, skeletal receptor tyrosine-protein kinase): listed by CellTalkDB, ConnectomeDB2025, LIANA mouse consensus, NicheNet v1; predicted; PMID 22309736
10. Fzd1 (Frizzled-1): listed by CellChatDB v2, NicheNet v1, OmniPath ligrecextra; ncWNT signalling; secreted signaling; KEGG: mmu04310; predicted; stimulation
11. Fzd9 (Frizzled-9): listed by CellChatDB v2, LIANA mouse consensus, OmniPath ligrecextra; ncWNT signalling; secreted signaling; KEGG: mmu04310; stimulation
12. Klrg2 (Killer cell lectin-like receptor subfamily G member 2): listed by LIANA mouse consensus
13. Lrp6 (Low-density lipoprotein receptor-related protein 6): listed by NicheNet v1; predicted
14. Ror2 (Tyrosine-protein kinase transmembrane receptor ROR2): listed by ConnectomeDB2025; inferred from the human pair; PMID 34911552
15. Ryk (Inactive tyrosine-protein kinase RYK): listed by CellTalkDB; PMID 18809723

Ligand: Wnt11
Protein name: Protein Wnt-11